Target: KRT8
Organism: Homo sapiens
Identifier: P05787
Protein name: Keratin, type II cytoskeletal 8

Regulation collected from pathway and interaction resources:
- MAPK3 (Mitogen-activated protein kinase 3) acts on KRT8 [BEL-Large-Corpus, HPRD, HPRD-phos, PhosphoNetworks, PhosphoPoint, PhosphoSite, SIGNOR, iPTMnet, phosphoELM; PMID 11781324, 11788583, 18669648, 18691976, 19007248, 9054461, 9211903, 15972820, 9524113, 97207326, 15212693, 16554440, 22344252]
- MAP2K2 (Dual specificity mitogen-activated protein kinase kinase 2) acts on KRT8 [HPRD, PhosphoSite, iPTMnet, phosphoELM; PMID 11781324, 11788583, 15972820, 9211903, 15707998, 15763073, 17535969, 18617517, 19246484, 31427430]
- MAPK1 (Mitogen-activated protein kinase 1) acts on KRT8 [HPRD, HPRD-phos, InnateDB, PhosphoPoint, PhosphoSite, SIGNOR, dbPTM, iPTMnet, phosphoELM; PMID 11781324, 11788583, 18691976, 19007248, 9211903, 15972820, 16554440, 18669648, 19369195, 9054461]
- MAPK14 (Mitogen-activated protein kinase 14) activates KRT8 [BEL-Large-Corpus, HINT, HPRD, HPRD-phos, InnateDB, PhosphoNetworks, PhosphoPoint, PhosphoSite, SIGNOR, Wang, iPTMnet, phosphoELM; PMID 11788583, 25113562, 11781324, 18691976, 19007248, 9211903, 15972820, 15212693]
- MAPK8 (Mitogen-activated protein kinase 8) activates KRT8 [BEL-Large-Corpus, HPRD, HPRD-phos, NetworKIN, PhosphoNetworks, PhosphoPoint, PhosphoSite, SIGNOR, iPTMnet, phosphoELM; PMID 11781324, 11788583, 18691976, 19007248, 9211903, 15972820, 17570479]
- CDK1 (Cyclin-dependent kinase 1) activates KRT8 [HPRD, NetworKIN, PhosphoSite, REACH, SIGNOR, iPTMnet, phosphoELM; PMID 11788583, 17570479, 9054461, 9524113, 97207326, 19409407]
- PRKCD (Protein kinase C delta type) activates KRT8 [HPRD, PhosphoNetworks, PhosphoSite, REACH, SIGNOR, Sparser, iPTMnet, phosphoELM; PMID 11781324, 11788583, 15972820, 9211903, 19409407]
- CAMK2A (Calcium/calmodulin-dependent protein kinase type II subunit alpha) acts on KRT8 [PhosphoPoint, PhosphoSite; PMID 11788583, 9054461, 9524113, 97207326]
- CAMK2B (Calcium/calmodulin-dependent protein kinase type II subunit beta) acts on KRT8 [PhosphoPoint, PhosphoSite; PMID 11788583, 9054461, 9524113, 97207326]
- CAMK2D (Calcium/calmodulin-dependent protein kinase type II subunit delta) acts on KRT8 [PhosphoPoint, PhosphoSite; PMID 11788583, 9054461, 9524113, 97207326]
- CAMK2G (Calcium/calmodulin-dependent protein kinase type II subunit gamma) acts on KRT8 [PhosphoPoint, PhosphoSite; PMID 11788583, 9054461, 9524113, 97207326]
- MAP2K1 (Dual specificity mitogen-activated protein kinase kinase 1) acts on KRT8 [HPRD, PhosphoSite, iPTMnet, phosphoELM; PMID 11781324, 11788583, 15972820, 9211903]
- EGFR (Epidermal growth factor receptor) acts on KRT8 [CancerCellMap, HPRD, NetPath, PhosphoPoint, Wang; PMID 12577067]
- ESR1 (Estrogen receptor) activates KRT8 [SPIKE; PMID 14605097]
- FGFR3 (Fibroblast growth factor receptor 3) acts on KRT8 [HPRD, PhosphoPoint, SPIKE; PMID 16169070]
- MAPK11 (Mitogen-activated protein kinase 11) activates KRT8 [SIGNOR, Wang, iPTMnet; PMID 11788583]
- MAPK12 (Mitogen-activated protein kinase 12) activates KRT8 [SIGNOR, iPTMnet; PMID 11788583]
- MAPK13 (Mitogen-activated protein kinase 13) activates KRT8 [SIGNOR, iPTMnet; PMID 11788583]
- PPP2CA (Serine/threonine-protein phosphatase 2A catalytic subunit alpha isoform) acts on KRT8 [DEPOD, SIGNOR; PMID 16554440]
- PPP2CB (Serine/threonine-protein phosphatase 2A catalytic subunit beta isoform) acts on KRT8 [DEPOD, SIGNOR; PMID 16554440]
- PTP4A3 (Protein tyrosine phosphatase type IVA 3) inhibits KRT8 [DEPOD, SIGNOR; PMID 19115206]
- PTPN1 (Tyrosine-protein phosphatase non-receptor type 1) inhibits KRT8 [SIGNOR; PMID 24003221]
- RAF1 (RAF proto-oncogene serine/threonine-protein kinase) acts on KRT8 [HPRD, PhosphoPoint, SPIKE; PMID 15314064]
- TP53 (Cellular tumor antigen p53) activates KRT8 [SPIKE; PMID 18431400]
- Signalling regulators without a cited paper, each acts on KRT8: AKT1 [PhosphoSite]; AURKB [PhosphoSite, iPTMnet]; PRKACA [iPTMnet]
- AR (Androgen receptor) induces transcription of KRT8 [DoRothEA-reviews, ExTRI, DoRothEA confidence A; PMID 16046619, 17721441]
- ETS2 (Protein C-ets-2) induces transcription of KRT8 [ExTRI, TFactS; PMID 7510396, 8892757]
- TP53 (Cellular tumor antigen p53) induces transcription of KRT8 [DoRothEA-reviews, ExTRI, HOCOMOCO, DoRothEA confidence A; PMID 8615594, 18431400]
- BCL11B (B-cell lymphoma/leukemia 11B) represses transcription of KRT8 [Pavlidis2021; PMID 23015591]
- ESR1 (Estrogen receptor) regulates transcription of KRT8 [HTRIdb, PAZAR, ReMap, DoRothEA confidence B; PMID 18414489]
- SNAI2 (Zinc finger protein SNAI2) represses transcription of KRT8 [GEREDB, GOA, ReMap, DoRothEA confidence D; PMID 15737616]
- Transcription factors without a cited paper, each induces transcription of KRT8: ETS1 [ReMap, TFactS, DoRothEA confidence D]
- hsa-miR-143 targets the mRNA of KRT8 [ncRDeathDB; PMID 23297865]
- hsa-miR-143* targets the mRNA of KRT8 [ncRDeathDB; PMID 23297865]
- hsa-miR-186 targets the mRNA of KRT8 [miRTarBase; PMID 33061604]
- Phosphorylation at Thr6 by AURKB [PhosphoSite]
- Dephosphorylation at Ser74 by PTP4A3 [DEPOD, SIGNOR; PMID 19115206]
- Phosphorylation at Ser74 by MAPK14 [BEL-Large-Corpus, HPRD, KEA, PhosphoNetworks, PhosphoSite, SIGNOR, phosphoELM; PMID 11781324, 11788583, 18691976, 19007248, 9211903, 15972820, 15212693]; MAPK8 [BEL-Large-Corpus, HPRD, KEA, PhosphoNetworks, PhosphoSite, SIGNOR, phosphoELM; PMID 11781324, 11788583, 18691976, 19007248, 9211903, 15972820]; MAPK3 [HPRD, KEA, PhosphoNetworks; PMID 11781324, 11788583, 18691976, 19007248, 9211903, 15972820]; MAPK1 [HPRD, KEA, dbPTM; PMID 11781324, 11788583, 18691976, 19007248, 9211903, 15972820]; PRKCD [KEA, PhosphoSite, REACH, SIGNOR, Sparser, phosphoELM; PMID 11781324, 11788583, 15972820, 9211903, 19409407]; MAP2K1 [KEA, PhosphoSite; PMID 11781324, 11788583, 15972820, 9211903]; MAP2K2 [KEA, PhosphoSite; PMID 11781324, 11788583, 15972820, 9211903]; MAPK13 [SIGNOR; PMID 11788583]; PTP4A3 [SIGNOR; PMID 19115206]; MAPK11 [SIGNOR; PMID 11788583]; MAPK12 [SIGNOR; PMID 11788583]
- Phosphorylation at Ser102 by MAPK8 [HPRD, PhosphoSite, phosphoELM]; PRKCD [HPRD, PhosphoSite, phosphoELM]; MAPK14 [HPRD, PhosphoSite, phosphoELM]; MAPK3 [HPRD, PhosphoSite, phosphoELM]; MAPK1 [HPRD, PhosphoSite, phosphoELM]; MAP2K1 [HPRD, PhosphoSite, phosphoELM]; MAP2K2 [HPRD, PhosphoSite, phosphoELM]
- Dephosphorylation at Tyr267 by PTPN1 [SIGNOR; PMID 24003221]
- Phosphorylation at Tyr267 by PTPN1 [SIGNOR; PMID 24003221]
- Dephosphorylation at Ser432 by PTP4A3 [DEPOD, SIGNOR; PMID 19115206]; PPP2CA [DEPOD, SIGNOR; PMID 16554440]; PPP2CB [DEPOD, SIGNOR; PMID 16554440]
- Phosphorylation at Ser432 by MAPK3 [BEL-Large-Corpus, HPRD, KEA, PhosphoNetworks, PhosphoSite, SIGNOR, phosphoELM; PMID 11788583, 18669648, 9054461, 9524113, 97207326, 15212693, 16554440, 22344252]; CDK1 [KEA, PhosphoSite, REACH, SIGNOR, phosphoELM; PMID 11788583, 9054461, 9524113, 97207326, 19409407]; MAPK1 [PhosphoSite, SIGNOR, dbPTM; PMID 16554440, 18669648, 19369195, 9054461]; CAMK2A [KEA; PMID 11788583, 9054461, 9524113, 97207326]; CAMK2B [KEA; PMID 11788583, 9054461, 9524113, 97207326]; CAMK2D [KEA; PMID 11788583, 9054461, 9524113, 97207326]; CAMK2G [KEA; PMID 11788583, 9054461, 9524113, 97207326]; PTP4A3 [SIGNOR; PMID 19115206]; PPP2CA [SIGNOR; PMID 16554440]; PPP2CB [SIGNOR; PMID 16554440]; MAPK8 [PhosphoNetworks, PhosphoSite]; AKT1 [PhosphoSite]
- Phosphorylation at Ser460 by CDK1 [HPRD, PhosphoSite, phosphoELM]; MAPK3 [HPRD, PhosphoSite, phosphoELM]
- Binding partners, no direction known: ANXA1 [HPRD, SPIKE; PMID 9459484, 16189514]; BYSL [HPRD, SPIKE; PMID 9560222, 16713569]; CFTR [IntAct, Lit-BM-17; PMID 22038833]; DMD [HPRD, SPIKE; PMID 16000376, 17145710]; GAB2 [Cui2007, Wang]; GRB2 [DOMINO, HINT, Lit-BM-17, SPIKE, Wang; PMID 12577067, 20936779, 17145710]; IKBKG [HINT, InnateDB, Lit-BM-17; PMID 20098747, 21988832]; KRT15 [HuRI, IntAct; PMID 25416956, 32296183]; KRT18 [DIP, HINT, HPRD, HuRI, IntAct, Lit-BM-17, SPIKE; PMID 8576158, 10852826, 10954706, 11684708, 15731013, 9630597, 14756564, 21988832, 30021884, 32296183, 17145710]; KRT31 [HuRI, IntAct; PMID 25416956, 32296183]; KRT38 [HuRI, IntAct; PMID 25416956, 31515488, 32296183]; KRT40 [HuRI, IntAct; PMID 25416956, 32296183]; PLAT [HPRD, SPIKE; PMID 9988531, 16189514]; PNN [HPRD, Lit-BM-17; PMID 10809736]; TJP1 [DOMINO, SPIKE; PMID 16944923, 17145710]

Intercellular roles and location: extracellular, intracellular
NetPath pathways: Epidermal growth factor receptor (EGFR)